Hedgehog signaling pathway

Organism: multiple species (generic pathway)
Source: PANTHER Pathway P00025

This is the current model for the Hedgehog signaling pathway. The best data for mechanism of signaling has been worked out in Drosophila, so this model is based largely on Drosophila data. Hedgehog target genes vary from tissue to tissue, so the identities of individual target genes have not been listed. The main difference between the Drosophila and mammalian Hedgehog signaling pathways is the fact that there are three mammalian homologs of Cubitus interruptus, Gli1 Gli2 and Gli3. Some or all of the mammalian homologs may be proteolytically processed, but the data are controversial. There are two mammalian Ptc genes and three mammalian Hedgehog genes as well. The pathway for Sonic Hedgehog appears to be most similar to the Drosophila hedgehog pathway.
Medline=11731473
Medline=11861165
Medline=12200154
Medline=14738752
PMID: 11731473
PMID: 11861165
PMID: 12200154
PMID: 14738752

Steps (the source gives no order; links and order are inferred where one step's product is used by another):

Step 1: Heterodimer association
Hedgehog + Patched => Complex (Patched/Hedgehog)
Where:
  Hedgehog: family of Homo sapiens SHH; Branchiostoma floridae LOC118403211; Danio rerio shha; Drosophila melanogaster hh; Gallus gallus SHH; Strongylocentrotus purpuratus GeneID_373331
  Patched: family of Homo sapiens PTCH1; Caenorhabditis elegans ptc-1; Canis lupus familiaris PTCH1; Drosophila melanogaster ptc; Gallus gallus PTCH1; Macaca mulatta PTCH1; Monodelphis domestica PTCH1; Mus musculus Ptch1; Rattus norvegicus Ptch1; Xenopus tropicalis ptch1
  Complex (Patched/Hedgehog) = complex of Hedgehog, Patched
Leads to: step 2, step 4, step 7, step 6, step 5

Step 2: Dissociation
Complex (Costal2/Fused/ Su(fu)/Cubitus interruptus/ Smoothened/MIcrotubule) {active} [membrane raft] => Microtubule + Complex (Su(fu)/Fused/ Cubitus interruptus/Costal2/ Smoothened) [membrane raft]
Catalyst: Complex (Patched/Hedgehog)
Where:
  Complex (Costal2/Fused/ Su(fu)/Cubitus interruptus/ Smoothened/MIcrotubule) {active} = complex of Costal2, Cubitus interruptus, Fused, Su(fu), MIcrotubule, Smoothened
  Costal2: family of Drosophila melanogaster cos
  Cubitus interruptus: family of Homo sapiens GLI1, GLI3; Bos taurus GLI1; Canis lupus familiaris GLI1; Danio rerio gli1, gli3, gli2a; Drosophila melanogaster ci; Macaca mulatta GLI3, GLI1; Mus musculus Gli1, Gli3; Pan troglodytes GLI1, GLI3; Rattus norvegicus Gli1, Gli3
  Fused: family of Homo sapiens STK36; Drosophila melanogaster fu; Macaca mulatta STK36; Pan troglodytes STK36
  Su(fu): family of Homo sapiens SUFU; Anopheles gambiae 1281176; Canis lupus familiaris SUFU; Drosophila melanogaster Su(fu); Macaca mulatta SUFU; Monodelphis domestica SUFU; Mus musculus Sufu; Pan troglodytes SUFU; Rattus norvegicus Sufu
  Smoothened: family of Homo sapiens SMO; Bos taurus SMO; Danio rerio smo; Drosophila melanogaster smo; Macaca mulatta SMO; Mus musculus Smo; Pan troglodytes SMO; Rattus norvegicus Smo
  Complex (Su(fu)/Fused/ Cubitus interruptus/Costal2/ Smoothened) = complex of Smoothened, Su(fu), Fused, Costal2, Cubitus interruptus
Leads to: step 3

Step 3: Dissociation
Complex (Su(fu)/Fused/ Cubitus interruptus/Costal2/ Smoothened) [membrane raft] => Complex (Costal2/Fused/ Smoothened) [membrane raft] + Complex (Su(fu)/Cubitus interruptus)
Where:
  Complex (Costal2/Fused/ Smoothened) = complex of Smoothened, Costal2, Fused
  Complex (Su(fu)/Cubitus interruptus) = complex of Cubitus interruptus, Su(fu)
Leads to: step 4, step 17, step 21, step 10

Step 4: Transport
Complex (Costal2/Fused/ Smoothened) [membrane raft] => Complex (Costal2/Fused/ Smoothened)
Catalyst: Complex (Patched/Hedgehog)
Leads to: step 5

Step 5: State transition
ATP + Complex (Costal2/Fused/ Smoothened) => ADP + Complex (Costal2/Smoothened/ Fused)
Catalyst: Complex (Patched/Hedgehog)
Where:
  Complex (Costal2/Smoothened/ Fused) = complex of Smoothened {active}, Costal2, Fused
Leads to: step 18

Step 6: State transition
Debra => Debra {active}
Inhibited by: Complex (Patched/Hedgehog)
Leads to: step 21

Step 7: Transport
Complex (Patched/Hedgehog) => Complex (Patched/Hedgehog) [endosome]
Leads to: step 8

Step 8: State transition
Complex (Patched/Hedgehog) [endosome] => (degraded)

Step 9: Known transition omitted
Complex (Costal2/Fused/ Su(fu)/Cubitus interruptus/ Smoothened/MIcrotubule) {active} [membrane raft] => Complex (Su(fu)/Cubitus interruptus)
Leads to: step 17, step 21, step 10

Step 10: State transition
ATP + Complex (Su(fu)/Cubitus interruptus) => Complex (Su(fu)/Cubitus interruptus) + ADP
Catalyst: PKA
Where:
  PKA: family of Homo sapiens PRKAR1A, PRKAR2B, PRKAR1B, PRKAR2A; Anopheles gambiae AGAP004940; Aspergillus nidulans FGSC A4 pkaR; Bos taurus PRKAR2B, PRKAR2A, PRKAR1A; Caenorhabditis elegans kin-2; Canis lupus familiaris PRKAR2B, PRKAR2A; Danio rerio prkar1aa, prkar1b, prkar1ab; Drosophila melanogaster Pka-R2, Pka-R1; Gallus gallus PRKAR1B, PRKAR1A; Macaca mulatta PRKAR2A, PRKAR2B, PRKAR1A; Monodelphis domestica F6R7N8; Mus musculus Prkar1a, Prkar2a, Prkar2b, Prkar1b; Neurospora crassa OR74A mcb; Pan troglodytes PRKAR2B, PRKAR1A, PRKAR2A; Rattus norvegicus Prkar2b, Prkar2a
Leads to: step 11

Step 11: State transition
Complex (Su(fu)/Cubitus interruptus) + ATP => ADP + Complex (Su(fu)/Cubitus interruptus)
Catalyst: GSK3 | Casein kinase I
Where:
  GSK3: family of Homo sapiens GSK3B; Caenorhabditis briggsae A0AAE9FL80; Caenorhabditis elegans C44H4.6; Danio rerio gsk3ba, gsk3bb; Gallus gallus GSK3A; Macaca mulatta GSK3B; Monodelphis domestica GSK3B; Mus musculus Gsk3b; Rattus norvegicus Gsk3b
  Casein kinase I: family of Homo sapiens CSNK1E, CSNK1A1L, CSNK1A1; Danio rerio csnk1a1; Drosophila melanogaster CkIalpha, dco; Gallus gallus CSNK1A1; Macaca mulatta CSNK1A1; Monodelphis domestica F7C1G3, CSNK1A1; Mus musculus Csnk1a1, Csnk1e; Nematostella vectensis NEMVEDRAFT_v1g161273; Pan troglodytes CSNK1A1L, CSNK1E, CSNK1A1; Rattus norvegicus Csnk1e, Csnk1a1
Leads to: step 12

Step 12: Heterodimer association
Slimb + Complex (Su(fu)/Cubitus interruptus) => Complex (Cubitus interruptus/Su(fu)/ Slimb)
Where:
  Slimb: family of Homo sapiens BTRC, FBXW11; Anopheles gambiae AGAP001944; Bos taurus FBXW11; Canis lupus familiaris BTRC; Danio rerio fbxw11b; Gallus gallus FBXW11; Macaca mulatta FBXW11; Monodelphis domestica FBXW11, BTRC; Mus musculus Btrc, Fbxw11; Ornithorhynchus anatinus FBXW11; Pan troglodytes FBXW11; Rattus norvegicus Fbxw11, Btrc
  Complex (Cubitus interruptus/Su(fu)/ Slimb) = complex of Cubitus interruptus, Su(fu), Slimb
Leads to: step 13

Step 13: State transition
Ubiquitin + Complex (Cubitus interruptus/Su(fu)/ Slimb) => Complex (Su(fu)/Slimb/ Cubitus interruptus)
Catalyst: Ubiquitin ligase
Where:
  Complex (Su(fu)/Slimb/ Cubitus interruptus) = complex of Slimb, Cubitus interruptus, Su(fu)
  Ubiquitin ligase: family of Homo sapiens UBR5; Bos taurus UBR5; Danio rerio ubr5; Drosophila melanogaster hyd; Macaca mulatta UBR5; Monodelphis domestica F6VZ48; Mus musculus Ubr5; Pan troglodytes UBR5
Leads to: step 14

Step 14: State transition
Complex (Su(fu)/Slimb/ Cubitus interruptus) => Complex (Cubitus interruptus repressor/Su(fu))
Catalyst: Proteasome
Where:
  Complex (Cubitus interruptus repressor/Su(fu)) = complex of Su(fu), Cubitus interruptus repressor
  Cubitus interruptus repressor: family of Homo sapiens GLI3; Danio rerio gli3; Drosophila melanogaster ci; Macaca mulatta GLI3; Mus musculus Gli3; Pan troglodytes GLI3; Rattus norvegicus Gli3
Leads to: step 15

Step 15: Transport
Complex (Cubitus interruptus repressor/Su(fu)) => Complex (Cubitus interruptus repressor/Su(fu)) [nucleus]
Leads to: step 16

Step 16: Heterodimer association
Sap18 + Complex (Cubitus interruptus repressor/Su(fu)) => Complex (Sap18/Su(fu)/ Cubitus interruptus repressor)
Location: nucleus
Where:
  Sap18: family of Arabidopsis thaliana At2g45640; Caenorhabditis elegans C16C10.4; Danio rerio sap18; Drosophila melanogaster Bin1; Macaca mulatta SAP18; Rattus norvegicus Sap18
  Complex (Sap18/Su(fu)/ Cubitus interruptus repressor) = complex of Cubitus interruptus repressor, Sap18, Su(fu)
Leads to: step 20

Step 17: Transport
Complex (Su(fu)/Cubitus interruptus) => Cubitus interruptus [nucleus]
Leads to: step 18

Step 18: State transition
Cubitus interruptus => Cubitus interruptus {active}
Location: nucleus
Catalyst: Complex (Costal2/Smoothened/ Fused)
Leads to: step 19

Step 19: Heterodimer association
CBP + Cubitus interruptus {active} => Complex (CBP/Cubitus interruptus)
Location: nucleus
Where:
  CBP: family of Homo sapiens CREBBP; Bos taurus CREBBP; Canis lupus familiaris CREBBP; Macaca mulatta CREBBP; Monodelphis domestica CREBBP; Mus musculus Crebbp; Pan troglodytes CREBBP; Rattus norvegicus Crebbp
  Complex (CBP/Cubitus interruptus) = complex of Cubitus interruptus {active}, CBP
Leads to: step 20

Step 20: Transcription
Product: Hedgehog target gene (RNA)
Template: Hedgehog target gene
Location: nucleus
Activated by: Complex (CBP/Cubitus interruptus)
Inhibited by: Complex (Sap18/Su(fu)/ Cubitus interruptus repressor)

Step 21: Transport
Complex (Su(fu)/Cubitus interruptus) => Cubitus interruptus [lysosome]
Catalyst: Debra {active}
Leads to: step 22

Step 22: State transition
Cubitus interruptus [lysosome] => (degraded)

Participating genes (19): BTRC, CREBBP, CSNK1A1, CSNK1A1L, CSNK1E, FBXW11, GLI1, GLI3, GSK3B, PRKAR1A, PRKAR1B, PRKAR2A, PRKAR2B, PTCH1, SHH, SMO, STK36, SUFU, UBR5